Text mining of the figure suggests these Homo sapiens genes: PTEN, CTNNB1, XRCC4, MRE11, MDC1, STAT3, JAK2, AR

Caption: Depiction of the most relevant CK2 interventions on cellular signaling pathways. Double arrows indicate a dynamic equilibrium that moves toward the longest arrow direction; inhibitions are indicated by bar-headed arrows. a PI3K/Akt pathway: CK2 is known to directly potentiate Akt functions, but it also inhibits PTEN, thus preventing its downregulating functions. b IKK/NFκB pathway: CK2 induces IκBα degradation thus reducing its inhibitory action, and stimulates IKK and the p65 subunit of NFkB. c JAK2/STAT3 pathway: CK2 directly activates JAK2 and STAT3 and, in turn, CK2 expression is under the control of STAT3. d Wnt/β-catenin pathway: CK2 activates Dvl, thus inhibiting the GSK3-mediated degradation of β-catenin, and phosphorylates β-catenin, promoting its stability; moreover, its phosphorylation of TCF/LEF stimulates the β-catenin/LEF complex formation and transcriptional activity. e DNA damage response: CK2 phosphorylates the indicated proteins to improve their DNA repair activity. f Androgen receptor (AR) pathway: CK2 activity increases AR protein stability, leading to promote the AR-dependent transcriptional activity
Paper: Protein kinase CK2: a potential therapeutic target for diverse human diseases. Christian Borgo, et al. Signal Transduct Target Ther. 2021;6:183. PMC8126563, F1
Pathway figure: Protein kinase CK2: a potential therapeutic target for diverse human diseases
